MNXR116400: beta-patchoulene synthase

Reaction: diphosphate + beta-patchoulene = (2E,6E)-farnesyl diphosphate
Mass and charge balanced.
Compounds:
- diphosphate (MNXM11; chebi:33019), HO7P2, charge -3, SMILES [H]OP(=O)([O-])OP(=O)([O-])[O-]
- beta-patchoulene (MNXM22514; metacycM:CPD-11414), C15H24, charge 0, SMILES CC1CCC2=C1CC1CCC2(C)C1(C)C
- (2E,6E)-farnesyl diphosphate (MNXM1363833; chebi:175763), C15H25O7P2, charge -3, SMILES CC(C)=CCC/C(C)=C/CC/C(C)=C/COP(=O)([O-])OP(=O)([O-])[O-]
EC numbers: 4.2.3

The same reaction in each source database:
- MetaCyc RXN-10601 (beta-patchoulene synthase): (2E,6E)-farnesyl diphosphate => diphosphate + beta-patchoulene
- ModelSEED rxn20956 (RXN-10601.c; beta-patchoulene synthase): Farnesyldiphosphate = PPi + H+ + beta-patchoulene
